MNXR100086: Glutamate dehydrogenase [NAD(P)+]

Reaction: 2-oxoglutarate + H(+) + NH4(+) + NADPH = NADP(+) + L-glutamate + H2O
Mass and charge balanced.
Compounds:
- 2-oxoglutarate (MNXM1368744; chebi:16810), C5H4O5, charge -2, SMILES O=C([O-])CCC(=O)C(=O)[O-]
- H(+) (MNXM1; mnx:PROTON), H, charge 1, SMILES [H+]
- NH4(+) (MNXM729302; chebi:28938), H4N, charge 1, SMILES [H][N+]([H])([H])[H]
- NADPH (MNXM738702; chebi:57783), C21H26N7O17P3, charge -4, SMILES NC(=O)C1=CN([C@@H]2O[C@H](COP(=O)([O-])OP(=O)([O-])OC[C@H]3O[C@@H](N4C=NC5=C4N=CN=C5N)[C@H](OP(=O)([O-])[O-])[C@@H]3O)[C@@H](O)[C@H]2O)C=CC1
- NADP(+) (MNXM5; chebi:58349), C21H25N7O17P3, charge -3, SMILES NC(=O)C1=CC=C[N+]([C@@H]2O[C@H](COP(=O)([O-])OP(=O)([O-])OC[C@H]3O[C@@H](N4C=NC5=C4N=CN=C5N)[C@H](OP(=O)([O-])[O-])[C@@H]3O)[C@@H](O)[C@H]2O)=C1
- L-glutamate (MNXM741173; chebi:29985), C5H8NO4, charge -1, SMILES [NH3+][C@@H](CCC(=O)[O-])C(=O)[O-]
- H2O (WATER; mnx:WATER), H2O, charge 0, SMILES [H]O[H]
EC numbers: 1.4.1.13 (glutamate synthase (NADPH)); 1.4.1.3 (glutamate dehydrogenase [NAD(P)(+)]); 1.4.1.4 (glutamate dehydrogenase (NADP(+)))

The same reaction in each source database:
- BiGG GDH_nadp (Glutamate dehydrogenase [NAD(P)+]): 2-Oxoglutarate + H+ + Nicotinamide adenine dinucleotide phosphate - reduced + Ammonium = L-Glutamate + H2O H2O + Nicotinamide adenine dinucleotide phosphate
- BiGG GLUDy (Glutamate dehydrogenase (NADP)): 2-Oxoglutarate + H+ + Nicotinamide adenine dinucleotide phosphate - reduced + Ammonium = L-Glutamate + H2O H2O + Nicotinamide adenine dinucleotide phosphate
- BiGG GLUDy_1 (Glutamate dehydrogenase (NADP)): 2-Oxoglutarate + 2 H+ + Nicotinamide adenine dinucleotide phosphate - reduced + Ammonia = L-Glutamate + H2O H2O + Nicotinamide adenine dinucleotide phosphate
- BiGG GLUDym (Glutamate dehydrogenase (NADP), mitochondrial): 2-Oxoglutarate + H+ + Nicotinamide adenine dinucleotide phosphate - reduced + Ammonium = L-Glutamate + H2O H2O + Nicotinamide adenine dinucleotide phosphate
- KEGG R00248 (L-glutamate:NADP+ oxidoreductase (deaminating)): L-Glutamate + NADP+ + H2O <=> 2-Oxoglutarate + Ammonia + NADPH + H+
- MetaCyc GLUTDEHYD-RXN: L-glutamate + H2O + NADP+ <=> ammonium + 2-oxoglutarate + NADPH + H+
- MetaCyc RXN-20084: L-glutamate + NADP+ + H2O <= ammonia + 2-oxoglutarate + NADPH + 2 H+
- Rhea 11612: L-glutamate + NADP(+) + H2O = 2-oxoglutarate + NH4(+) + NADPH + H(+)
- SABIO-RK 757: H2O + L-Glutamate + NADP+ = H+ + NADPH + NH3 + 2-Oxoglutarate
- ModelSEED rxn00184 (L-Glutamate:NADP+ oxidoreductase (deaminating); GLUTAMATE-DEHYDROGENASE-(NAD(P)+)-RXN-(NADP); Glutamate Dehyrdogenase (NADP); Glutamate dehydrogenase (NAD(P)+); Glutamic dehydrogenase; L-glutamate dehydrogenase; L-glutamate:NADP+ oxidoreductase (deaminating); L-glutamic acid dehydrogenase; NAD(P)-glutamate dehydrogenase; NAD(P)H-dependent glutamate dehydrogenase; NADP-specific glutamate dehydrogenase 1; R00248; dehydrogenase, glutamate (nicotinamide adenine dinucleotide (phosphate)); glutamate dehydrogenase (NADP); glutamate dehydrogenase (NADP+); glutamate dehydrogenase (nadp+); glutamate dehydrogenase 2; glutamate dehydrogenase [NAD(P)+]; glutamatedehydrogenase-NADP; glutamic acid dehydrogenase; glutamic dehydrogenase): H2O + NADP + L-Glutamate = NADPH + NH3 + 2-Oxoglutarate + H+
- ModelSEED rxn27887 (glutamate dehydrogenase 2; GLUTAMATE-DEHYDROGENASE-(NAD(P)+)-RXN-(NADP); GLUTAMATE-DEHYDROGENASE-NADP+-RXN.m.chlamyexp.NADP_NADPH; Glutamate Dehyrdogenase (NADP); Glutamate dehydrogenase (NAD(P)+); Glutamic dehydrogenase; L-Glutamate:NADP+ oxidoreductase (deaminating); L-glutamate dehydrogenase; L-glutamate:NADP+ oxidoreductase (deaminating); L-glutamic acid dehydrogenase; NAD(P)-glutamate dehydrogenase; NAD(P)H-dependent glutamate dehydrogenase; NADP-specific glutamate dehydrogenase 1; dehydrogenase, glutamate (nicotinamide adenine dinucleotide (phosphate)); glutamate dehydrogenase (NADP); glutamate dehydrogenase (NADP+); glutamate dehydrogenase (nadp+); glutamate dehydrogenase [NAD(P)+]; glutamatedehydrogenase-NADP; glutamic acid dehydrogenase; glutamic dehydrogenase): H2O + NADP + L-Glutamate = NADPH + NH3 + 2-Oxoglutarate + H+
- ModelSEED rxn30023 (glutamate dehydrogenase (NADP); GLUDy; GLUTAMATE-DEHYDROGENASE-(NAD(P)+)-RXN-(NADP); Glutamate Dehyrdogenase (NADP); Glutamate dehydrogenase (NAD(P)+); Glutamic dehydrogenase; L-Glutamate:NADP+ oxidoreductase (deaminating); L-glutamate dehydrogenase; L-glutamate:NADP+ oxidoreductase (deaminating); L-glutamic acid dehydrogenase; NAD(P)-glutamate dehydrogenase; NAD(P)H-dependent glutamate dehydrogenase; NADP-specific glutamate dehydrogenase 1; dehydrogenase, glutamate (nicotinamide adenine dinucleotide (phosphate)); glutamate dehydrogenase (NADP+); glutamate dehydrogenase (nadp+); glutamate dehydrogenase 2; glutamate dehydrogenase [NAD(P)+]; glutamatedehydrogenase-NADP; glutamic acid dehydrogenase; glutamic dehydrogenase): H2O + NADP + L-Glutamate = NADPH + NH3 + 2-Oxoglutarate + H+
- ModelSEED rxn33943 (Glutamate Dehyrdogenase (NADP); GLUTAMATE-DEHYDROGENASE-(NAD(P)+)-RXN-(NADP); Glutamate dehydrogenase (NAD(P)+); Glutamic dehydrogenase; JM_Cre_264; L-Glutamate:NADP+ oxidoreductase (deaminating); L-glutamate dehydrogenase; L-glutamate:NADP+ oxidoreductase (deaminating); L-glutamic acid dehydrogenase; NAD(P)-glutamate dehydrogenase; NAD(P)H-dependent glutamate dehydrogenase; NADP-specific glutamate dehydrogenase 1; dehydrogenase, glutamate (nicotinamide adenine dinucleotide (phosphate)); glutamate dehydrogenase (NADP); glutamate dehydrogenase (NADP+); glutamate dehydrogenase (nadp+); glutamate dehydrogenase 2; glutamate dehydrogenase [NAD(P)+]; glutamatedehydrogenase-NADP; glutamic acid dehydrogenase; glutamic dehydrogenase): NADPH + NH3 + 2-Oxoglutarate + H+ = H2O + NADP + L-Glutamate
- ModelSEED rxn34794 (glutamate dehydrogenase [NAD(P)+]; GLUTAMATE-DEHYDROGENASE-(NAD(P)+)-RXN-(NADP); Glutamate Dehyrdogenase (NADP); Glutamate dehydrogenase (NAD(P)+); Glutamic dehydrogenase; L-Glutamate:NADP+ oxidoreductase (deaminating); L-glutamate dehydrogenase; L-glutamate:NADP+ oxidoreductase (deaminating); L-glutamic acid dehydrogenase; NAD(P)-glutamate dehydrogenase; NAD(P)H-dependent glutamate dehydrogenase; NADP-specific glutamate dehydrogenase 1; R_GDH_LPAREN_nadp_RPAREN_; dehydrogenase, glutamate (nicotinamide adenine dinucleotide (phosphate)); glutamate dehydrogenase (NADP); glutamate dehydrogenase (NADP+); glutamate dehydrogenase (nadp+); glutamate dehydrogenase 2; glutamatedehydrogenase-NADP; glutamic acid dehydrogenase; glutamic dehydrogenase): H2O + NADP + L-Glutamate = NADPH + NH3 + 2-Oxoglutarate + H+
- VMH GLUDy: Water + Nicotinamide adenine dinucleotide phosphate + L-glutamate => Nicotinamide adenine dinucleotide phosphate - reduced + h + Ammonium + 2-Oxoglutarate
- VMH GLUDym: Water + Nicotinamide adenine dinucleotide phosphate + L-glutamate => h + Nicotinamide adenine dinucleotide phosphate - reduced + 2-Oxoglutarate + Ammonium
